Pathway figure: An illustration of the bidirectional interaction between Th17 and BEC
Paper: Bidirectional Cross-Talk between Biliary Epithelium and Th17 Cells Promotes Local Th17 Expansion and Bile Duct Proliferation in Biliary Liver Diseases. Hannah C. Jeffery, et al. J Immunol. 2019 Sep 1;203(5):1151-1159. PMC6697739, F6
Text mining of the figure suggests these Homo sapiens genes: CD4, CCR6, TNF, AHR, STAT3, CCL20, IFNG, JAK2

Caption: An illustration of the bidirectional interaction between Th17 and BEC. Migrating bacteria from the gut express pathogen-associated molecular patterns (e.g., LPS) that trigger BEC activation via TLR4 signaling. The downstream cascade involves proinflammatory cytokines and chemokines, such as IL-1, IL-6, TGF-β1, and CCL20. IL-6 is both secreted by BEC and stimulates BEC proliferation via the JAK2/STAT3 signaling pathway in an autocrine manner. Importantly, although BEC undergo increased proliferation, this does not lead to increased apoptosis or necrosis. BEC-secreted CCL20 is responsible for chemotaxis and subsequent transmigration of lymphocytes that are CCR6+ (complementary receptor). The CD4+ lymphocytes undergo alterations in differentiation status, lineage stability, and function, depending on their respective subset. These cytokines act on BEC leading to BEC proliferation, which completes a self-sustaining positive feedback loop that propagates chronic peribiliary inflammation and biliary regeneration. This LPS-stimulated inflammatory cascade could be synergistically augmented by exposure to local bilirubin via the AhR present on lymphocytes.
